Non-invasive imaging and quantification of EGFR kinase activation in vivo
Non-invasive imaging and quantification of EGFR kinase activation in vivo. Wenrong Li, et al. Cancer Res. ;68(13):4990-4997. PMC4591933, F1

A) Structures of various fusion reporter proteins between EGFR pathway proteins (EGFR, Shc, Grb2) and the fragments of firefly luciferase (Nluc, Cluc represents the N- and C- terminal halves of the firefly luciferase gene). The retroviral vector pLPCX and pLNCX were used to carry the reporter genes (with resistance genes for puromycin and neomycin, respectively).B) Graphic illustration of the principles of EGFR activity reporters used in this study. Three different versions of the reporters were shown.C) Western blot analyses of the expression of endogenous and recombinant EGFR pathway proteins after transduction of one or both components of the reporter system into the human lung cancer line H322.

Automatic matches of the figure's words to Homo sapiens gene names (unchecked): EGFR, EGF, CLC, CIC, GRB2
